Organism: Clostridium beijerinckii (strain ATCC 51743 / NCIMB 8052) (Clostridium acetobutylicum)

Member: Formate--tetrahydrofolate ligase, gene fhs (Cbei_0101), UniProt A6LPL1, EC 6.3.4.3
  (6S)-5,6,7,8-tetrahydrofolate + formate + ATP = (6R)-10-formyltetrahydrofolate + ADP + phosphate [RHEA:20221]
  Evidence for the pathway: by sequence model
Member: Bifunctional protein FolD, gene folD (Cbei_1702), UniProt A6LU44, EC 1.5.1.5, 3.5.4.9
  (6R)-5,10-methylene-5,6,7,8-tetrahydrofolate + NADP(+) = (6R)-5,10-methenyltetrahydrofolate + NADPH [RHEA:22812]
  (6R)-5,10-methenyltetrahydrofolate + H2O = (6R)-10-formyltetrahydrofolate + H(+) [RHEA:23700]
  Evidence for the pathway: by sequence model
Member: Serine hydroxymethyltransferase, gene glyA (Cbei_1868), UniProt A6LUK9, EC 2.1.2.1
  (6R)-5,10-methylene-5,6,7,8-tetrahydrofolate + glycine + H2O = (6S)-5,6,7,8-tetrahydrofolate + L-serine [RHEA:15481]
  Cofactors: pyridoxal 5'-phosphate
  Location: Cytoplasm
  Evidence for the pathway: by sequence model

Pathway: tetrahydrofolate interconversion (one-carbon metabolism) in Clostridium beijerinckii (strain ATCC 51743 / NCIMB 8052) (Clostridium acetobutylicum).
